SynGO synapse annotation of Celsr3
GO-CAM causal activity model. Organism: Mus musculus.
Rationale: Figure 1B: superresolution microscopy (3D-STORM) showed that Celsr3 colocalized with both presynaptic marker Bassoon and postsynaptic marker PSD-95. Based on the known transmembrane topology of this protein, "integral component of ... membrane" term was selected. As also depicted by authors in Figure 1C.. Experimental description: M&M: "Hippocampi were dissected from E18.5 mice, and hippocampal neuron culture was performed as previously described" antibody: rabbit anti-Celsr3 (generated in the Zou laboratory)
Gene products: Celsr3

Annotated activities:
1. activity of Celsr3 [immunodetection assay, super-resolution microscopy: PMID 34407949]
   occurs in: presynaptic active zone membrane (part of glutamatergic synapse (part of hippocampal formation)) [PMID 34407949]